fusaric acid biosynthetic gene cluster (FunBGCs FBGC00309)

Organism: Fusarium verticillioides 7600
Core enzymes: HR-PKS

Genes, in cluster order
- FUB12 (FVEG_12534; XP_018760472.1): transcription factor FUB12
- FUB11 (FVEG_12533; XP_018760471.1): major facilitator superfamily transporter FUB11
- FUB10 (FVEG_12532; XP_018760469.1): transcription factor FUB10
- FUB9 (FVEG_12531; XP_018760468.1): FMN-dependent dehydrogenase FUB9
- FUB8 (FVEG_12530; XP_018760465.1): NRPS-like carboxylic acid reductase FUB8
- FUB7 (FVEG_12529; XP_018760464.1): PLP-containing enzyme FUB7
- FUB6 (FVEG_12528; XP_018760463.1): medium-chain dehydrogenase/reductase FUB6
- FVEG_12527 (XP_018760462.1): aldolase FVEG_12527
- FVEG_12526 (XP_018760461.1): metallo-beta-lactamase-like hydrolase FVEG_12526
- FVEG_17291 (XP_018760460.1): hypothetical protein FVEG_17291
- FVEG_17290 (XP_018760459.1): acyl-CoA dehydrogenase FVEG_17290
- FVEG_12524 (XP_018760458.1): hydrolase FVEG_12524
- FUB1 (FVEG_12523; XP_018760457.1): polyketide synthase FUB1
- FUB2 (FVEG_12522; XP_018760455.1): hypothetical protein FUB2
- FUB3 (FVEG_12521; XP_018760454.1): aspartate kinase FUB3
- FUB4 (FVEG_12520; XP_018760452.1): hydrolase FUB4
- FUB5 (FVEG_12519; XP_018760451.1): homoserine O-acetyltransferase FUB5

References: PMID 22652150, doi:10.1016/j.fgb.2012.05.010